Caption: Glucose is transferred from extracellular to intracellular space under the mediation of GLUT. Subsequently, glucose is catalyzed by glycolytic enzymes in the cytoplasm to pyruvate, which is normally transferred to the mitochondria to enter the TCA. However, in hypoxic environments or when tumor cells exert the Warburg effect, pyruvate is catalyzed by LDH to produce lactate. This energy pathway change provides certain advantages for the occurrence and development of tumors. GLUT, glucose transporter; HK, hexokinase; FK1, phosphofructokinase 1; PGK, phosphoglycerate kinase; PK, pyruvate kinase; LDH, lactate dehydrogenase; TCA, tricarboxylic acid cycle.
Paper: Research progress on the interaction between long non-coding RNAs and RNA-binding proteins to influence the reprogramming of tumor glucose metabolism. Weizheng Wu, et al. Oncol Rep. 2022 Sep;48(3):153. PMC9350995, F1
Pathway figure: Research progress on the interaction between long non-coding RNAs and RNA-binding proteins to influence the reprogramming of tumor glucose metabolism
